DTTP biosynthesis in Thioalkalivibrio sulfidiphilus (strain HL-EbGR7)

Class: Pyrimidine metabolism

Member: Thymidylate synthase, gene thyA (Tgr7_2747), UniProt B8GN06, EC 2.1.1.45
  dUMP + (6R)-5,10-methylene-5,6,7,8-tetrahydrofolate = 7,8-dihydrofolate + dTMP [RHEA:12104]
  Location: Cytoplasm
  Function: Catalyzes the reductive methylation of 2'-deoxyuridine-5'-monophosphate (dUMP) to 2'-deoxythymidine-5'-monophosphate (dTMP) while utilizing 5,10-methylenetetrahydrofolate (mTHF) as the methyl donor and reductant in the reaction, yielding dihydrofolate (DHF) as a by-product. This enzymatic reaction provides an intracellular de novo source of dTMP, an essential precursor for DNA biosynthesis.
  Evidence for the pathway: by sequence model
